L-methionine biosynthesis via salvage pathway in Desulforudis audaxviator (strain MP104C)

Class: Amino-acid biosynthesis

Sub-pathway: L-methionine from S-methyl-5-thio-alpha-D-ribose 1-phosphate
Step 1 of 6: Methylthioribose-1-phosphate isomerase, gene mtnA (Daud_0648), UniProt B1I2P1, EC 5.3.1.23
  5-(methylsulfanyl)-alpha-D-ribose 1-phosphate = 5-(methylsulfanyl)-D-ribulose 1-phosphate [RHEA:19989]
  Evidence for the pathway: by sequence model
